Increase, Inflammation (corneal cells)
Key event 777, AOP-Wiki

Level of organisation: Cellular
Cell type: corneal epithelial cell
Component: process inflammatory response (GO:0006954), object corneal epithelial cell (CL:0000575), action increased
Upstream events: Increase, Cytotoxicity (corneal cells)
Downstream events: Increase, Regenerative cell proliferation (corneal cells)

Part of:
- HPPD inhibition leading to corneal papillomas and carcinomas (in rat) (AOP 114, as key event)